ispH, 4-hydroxy-3-methylbut-2-enyl diphosphate reductase, 4Fe-4S protein (Escherichia coli K-12)

Lipid-related gene in the LIPID MAPS Proteome Database (LMP007562). Gene ID 944777. UniProt P62623.

Synonyms: ECK0030; JW0027; lytB; yaaE
Summary: 1-hydroxy-2-methyl-2-(E)-butenyl 4-diphosphate reductase (IspH) catalyzes what is effectively the final step in the methylerythritol phosphate pathway, generating the two pathway products isopentyl pyrophosphate (IPP) and dimethylallyl pyrophosphate (DMAPP). [More information is available at EcoCyc: EG11081].
Biophysicochemical Properties: Kinetic parameters: KM=30 uM for 1-hydroxy-2-methyl-2-(E)-butenyl 4-diphosphate {ECO:0000269 PubMed:15469281}; pH dependence: Optimum pH is 7.0.;
Catalytic Activity: Dimethylallyl diphosphate + NAD(P)(+) + H(2)O = (E)-4-hydroxy-3-methylbut-2-en-1-yl diphosphate + NAD(P)H.
Catalytic Activity: Isopentenyl diphosphate + NAD(P)(+) + H(2)O = (E)-4-hydroxy-3-methylbut-2-en-1-yl diphosphate + NAD(P)H.
Cofactor: Name=[3Fe-4S] cluster; Xref=ChEBI:CHEBI:21137; Evidence={ECO:0000269 PubMed:19569147, ECO:0000269 PubMed:20080550, ECO:0000269 PubMed:22137895}; Note=Binds 1 [3Fe-4S] cluster per subunit. {ECO:0000269 PubMed:19569147, ECO:0000269 PubMed:20080550, ECO:0000269 PubMed:22137895};
Enzyme Regulation: Addition of Ca(2+), Mg(2+), Mn(2+), Ni(2+), Co(2+) or Fe(2+) decreases the activity. Addition of Zn(2+) results in complete loss of activity. {ECO:0000269 PubMed:15469281}.
Function: Converts 1-hydroxy-2-methyl-2-(E)-butenyl 4-diphosphate into isopentenyl diphosphate (IPP) and dimethylallyl diphosphate (DMAPP). Is also involved in penicillin tolerance and control of the stringent response. Seems to directly or indirectly interact with RelA to maintain it in an inactive form during normal growth. {ECO:0000269 PubMed:19569147, ECO:0000269 PubMed:20080550, ECO:0000269 PubMed:22137895}.
Pathway: Isoprenoid biosynthesis; dimethylallyl diphosphate biosynthesis; dimethylallyl diphosphate from (2E)-4-hydroxy-3- methylbutenyl diphosphate: step 1/1.
Pathway: Isoprenoid biosynthesis; isopentenyl diphosphate biosynthesis via DXP pathway; isopentenyl diphosphate from 1- deoxy-D-xylulose 5-phosphate: step 6/6.
Similarity: Belongs to the IspH family. {ECO:0000305}.
Subunit: Homodimer. {ECO:0000269 PubMed:12706830, ECO:0000269 PubMed:19569147, ECO:0000269 PubMed:20080550, ECO:0000269 PubMed:22137895}.
KEGG pathways: Biosynthesis of secondary metabolites; C5 isoprenoid biosynthesis, non-mevalonate pathway; Metabolic pathways; Terpenoid backbone biosynthesis
BioCyc pathways: methylerythritol phosphate pathway; superpathway of geranylgeranyl diphosphate biosynthesis II (via MEP); taxadiene biosynthesis (engineered)
GO function: 3 iron, 4 sulfur cluster binding (IEA); 4-hydroxy-3-methylbut-2-en-1-yl diphosphate reductase activity (IEA); hydroxymethylbutenyl pyrophosphate reductase activity (IDA); metal ion binding (IEA)
GO process: dimethylallyl diphosphate biosynthetic process (IEA); isopentenyl diphosphate biosynthetic process, methylerythritol 4-phosphate pathway (IEA); response to antibiotic (IDA); terpenoid biosynthetic process (IEA); ubiquinone biosynthetic process (IDA)
Domains: 4-hydroxy-3-methylbut-2-enyl diphosphate reductase